Data on one enzyme class from the literature (BRENDA) (part 1 of 5)
Reaction: an N-acetyl-L-cysteine-S-conjugate + H2O = an L-cysteine-S-conjugate + acetate

Moriguchi, M.; Sakai, K.; Katsuno, Y.; Maki, T.; Wakayama, M. Purification and characterization of novel N-acyl-D-aspartate amidohydrolase from Alcaligenes xylosoxydans subsp. xylosoxydans A-6 (1993), Biosci. Biotechnol. Biochem., 57, 1145-1148.
Organisms: Alcaligenes sp.
Natural substrates and products: N-acetyl-L-methionine -> L-methionine + acetate
Substrates and products: N-acetyl-D-aspartate + H2O -> ?; N-acetyl-DL-aspartate + H2O -> acetate + DL-aspartate (D-isomer, N-acetyl-D-aspartate as inducer); N-acetyl-DL-methionine + H2O -> DL-methionine + acetate; N-butyryl-D-aspartate + H2O -> butanoate + D-aspartate; N-formyl-D-aspartate + H2O -> formate + D-aspartate; N-glycyl-D-aspartate + H2O -> glycine + D-aspartate; N-propionyl-D-aspartate + H2O -> proipionate + D-aspartate
Inhibitors (-): Ca2+; Co2+; Cu2+; dithiothreitol; EDTA; Fe2+; Hg2+; iodoacetic acid; Mn2+; N-ethylmaleimide; Ni2+; p-chloromercuribenzoate; Zn2+
KM: 0.033 mM for N-butyryl-D-aspartate; 0.194 mM for N-propionyl-D-aspartate; 1.11 mM for N-glycyl-D-aspartate; 2.52 mM for N-acetyl-D-aspartate; 12.5 mM for N-formyl-D-aspartate
Subunits: monomer (1 * 54000, SDS-PAGE)
Molecular weight: 54000 Da (1 * 54000, SDS-PAGE); 56000 Da (gel filtration)
pH optimum: 7.5-8
Temperature optimum: 50 °C
Temperature range: 25-75 °C
pH stability: 8 (most stable in borate buffer)
Thermal stability: 45 °C (thermostable up to, 60% activity remains at 50°C)

Birnbaum, S.M.; Levintow, L.; Kingsley, R.B.; Greenstein, J.P. Specificity of amino acid acylases (1952), J. Biol. Chem., 194, 455-470.
Organisms: Sus scrofa
Natural substrates and products: N-acetyl-L-methionine -> L-methionine + acetate
Substrates and products: (2-chloroacetamido)(phenyl)acetate + H2O -> chloroacetate + amino(phenyl)acetate; acetyl-DL-alloisoleucine + H2O -> acetate + DL-alloisoleucine; acetyl-DL-ethionine + H2O -> acetate + DL-ethionine; acetyl-DL-isoleucine + H2O -> acetate + DL-isoleucine; alpha,beta-dichloroacetyl-DL-diaminopropionic acid + H2O -> ?; chloracetyl-DL-aminoheptylic acid + H2O -> chloroacetate + DL-aminoheptanoate; chloroacetyl-DL-allothreonine + H2O -> chloroacetate + DL-allothreonine; chloroacetyl-DL-serine + H2O -> chloroacetate + DL-serine; chloroacetyl-DL-threonine + H2O -> chloroacetate + DL-threonine; dichloroacetyl-DL-ornithine + H2O -> dichloroacetate + DL-ornithine; N-acetyl-DL-aspartate + H2O -> acetate + DL-aspartate (pure acylated D-forms hydrolyzed 10000-40000 times more slowly than corresponding pure acylated L-isomers); N-acetyl-DL-methionine + H2O -> DL-methionine + acetate; N-acetyl-DL-norleucine + H2O -> DL-norleucine + acetate; N-acetyl-DL-proline + H2O -> acetate + DL-proline; N-acetyl-L-alanine + H2O -> L-alanine + acetate; N-acetyl-L-arginine + H2O -> acetate + L-arginine; N-acetyl-L-glutamine + H2O -> L-glutamine + acetate; N-acetyl-L-histidine + H2O -> acetate + L-histidine; N-acetyl-L-leucine + H2O -> acetate + L-leucine; N-acetyl-L-phenylalanine + H2O -> L-phenylalanine + acetate; N-acetyl-L-tryptophan + H2O -> acetate + L-tryptophan; N-acetyl-L-valine + H2O -> L-valine + acetate; N-acetyl-S-DL-benzylcysteine + H2O -> acetate + S-DL-benzylcysteine; N-chloroacetyl-2-amino-2-cyclohexylacetate + H2O -> chloroacetate + 2-amino-2-cyclohexylacetate; N-chloroacetyl-2-amino-3-cyclohexylpropionate + H2O -> chloroacetate + 2-amino-3-cyclohexylpropionate; N-chloroacetyl-2-amino-4-cyclohexylbutyrate + H2O -> chloroacetate + 2-amino-4-cyclohexylbutyrate; N-chloroacetyl-2-aminobutyrate + H2O -> chloroacetate + 2-aminobutyrate; N-chloroacetyl-2-aminocaprylate + H2O -> chloroacetate + 2-aminocaprylate; N-chloroacetyl-DL-alanine + H2O -> chloroacetate + alanine; N-chloroacetyl-DL-aspartate + H2O -> chloroacetate + DL-aspartate; N-chloroacetyl-DL-glutamine + H2O -> chloroacetate + DL-glutamine; N-chloroacetyl-DL-norvaline + H2O -> chloroacetate + DL-norvaline (N-acylated racemic amino acids, pure acylated D forms hydrolyzed 10000-40000 times more slowly than corresponding pure acylated L isomers); N-chloroacetyl-DL-phenylalanine + H2O -> chloroacetate + phenylalanine; N-chloroacetyl-DL-proline + H2O -> chloroacetate + DL-proline; N-chloroacetyl-DL-tyrosine + H2O -> chloroacetate + DL-tyrosine; N-chloroacetyl-DL-valine + H2O -> chloroacetate + DL-valine; N-chloroacetyl-L-leucine + H2O -> chloroacetate + L-leucine; N-chloroacetyl-L-methionine + H2O -> chloroacetate + L-methionine; N-chloroacetylglycine + H2O -> chloroacetate + glycine; N-chloroacetyltryptophan + H2O -> chloroacetate + tryptophan; N-dichloroacetyl-DL-lysine + H2O -> dichloroacetate + DL-lysine
Source tissue: kidney

Fones, W.S.; Lee, M. Hydrolysis of N-acyl derivatives of alanine and phenylalanine by acylase I and carboxypeptidase (1953), J. Biol. Chem., 201, 847-856.
Organisms: Sus scrofa
Natural substrates and products: N-acetyl-L-methionine -> L-methionine + acetate
Substrates and products: benzoyl-DL-alanine + H2O -> benzoate + DL-alanine; dichloroacety-DL-phenylalanine + H2O -> dichloroacetate + DL-phenylalanine; dichloroacetyl-DL-alanine + H2O -> dichloroacetate + DL-alanine; fluoroacetyl-DL-alanine + H2O -> fluoroacetate + DL-alanine; fluoroacetyl-L-phenylalanine + H2O -> fluoroacetate + L-phenylalanine; formyl-DL-alanine + H2O -> formate + DL-alanine; formyl-DL-phenylalanine + H2O -> formate + L-phenylalanine; hydroxyacetyl-DL-alanine + H2O -> hydroxyacetate + DL-alanine (isolated as the barium salt); hydroxyacetyl-DL-phenylalanine + H2O -> hydroxyacetate + DL-phenylalanine; iodoacetyl-DL-alanine + H2O -> iodoacetate + DL-alanine; iodoacetyl-DL-phenylalanine + H2O -> iodoacetate + DL-phenylalanine; m-nitrobenzoyl-DL-alanine + H2O -> 3-nitrobenzoate + DL-alanine; methyl-mercaptoacetyl-DL-alanine + H2O -> methylmercaptoacetate + DL-alanine; methylmercaptoacetyl-DL-phenylalanine + H2O -> methylmercaptoacetate + DL-phenylalanine; N-acetyl-DL-methionine + H2O -> DL-methionine + acetate; N-acetyl-L-alanine + H2O -> L-alanine + acetate; N-bromoacetyl-DL-alanine + H2O -> bromoacetate + DL-alanine; N-bromoacetyl-DL-phenylalanine + H2O -> bromoacetate + DL-phenylalanine; N-chloroacetyl-DL-alanine + H2O -> chloroacetate + alanine; p-bromobenzoyl-DL-alanine + H2O -> 4-bromobenzoate + DL-alanine; p-chlorobenzoyl-DL-alanine + H2O -> 4-chlorbenzoate + DL-alanine; p-fluorobenzoyl-DL-alanine + H2O -> 4-fluorobenzoate + DL-alanine; p-iodobenzoyl-DL-alanine + H2O -> 4-iodobenzoate + DL-alanine; p-nitrobenzoyl-DL-alanine + H2O -> 4-nitrobenzoate + DL-alanine; p-tolyl-DL-alanine + H2O -> ?; propionyl-DL-alanine + H2O -> propanoate + DL-alanine; trifluoroacetyl-DL-alanine + H2O -> trifluoroacetate + DL-alanine (trifluoroacetyl derivatives are most rapidly hydrolyzed); trifluoroacetyl-DL-phenylalanine + H2O -> trifluoroacetate + DL-phenylalanine
Inhibitors (-): iodoacetic acid

Park, R.W.; Fox, S.W. An acylase system related to the utilization of benzoylamino acids by Lactobacillus arabinosus (1960), J. Biol. Chem., 235, 3193-3197.
Organisms: Lactiplantibacillus plantarum, Streptomyces sp., Sus scrofa
Natural substrates and products: N-acetyl-L-methionine -> L-methionine + acetate [Sus scrofa, Streptomyces sp.]
Substrates and products: benzoyl-DL-leucinamide + H2O -> benzoate + DL-leucinamide [Lactiplantibacillus plantarum]; benzoyl-DL-methionine + H2O -> benzoate + DL-methionine [Lactiplantibacillus plantarum]; benzoyl-DL-phenylalanine + H2O -> benzoate + DL-phenylalanine [Lactiplantibacillus plantarum]; benzoyl-DL-valine + H2O -> benzoate + DL-valine [Lactiplantibacillus plantarum]; benzoyl-L-leucine + H2O -> benzoate + L-leucine [Lactiplantibacillus plantarum]; benzyloxycarbonglycyl-L-leucine + H2O -> ? [Lactiplantibacillus plantarum]; N-chloroacetyl-DL-phenylalanine + H2O -> chloroacetate + phenylalanine [Lactiplantibacillus plantarum, Sus scrofa]; N-chloroacetyl-L-leucine + H2O -> chloroacetate + L-leucine [Lactiplantibacillus plantarum, Sus scrofa, Streptomyces sp.]
Inhibitors (-): D-phenylalanine (inhibition of benzoyl-L-leucine and benzoyloxycarbonglycyl-L-leucine hydrolysis) [Lactiplantibacillus plantarum]; Isocaproic acid [Lactiplantibacillus plantarum]
pH optimum: 5.6-7.2 (different optima for various substrates) [Lactiplantibacillus plantarum]

Matsumoto, J.; Nagai, S. Amidohydrolases for N-short and long chain fatty acyl-L-amino acids from Mycobacteria (1972), J. Biochem., 72, 269-279.
Organisms: Mycobacterium sp.
Natural substrates and products: N-acetyl-L-methionine -> L-methionine + acetate
Substrates and products: N-acetyl-DL-aspartate + H2O -> acetate + DL-aspartate; N-acetyl-DL-methionine + H2O -> DL-methionine + acetate; N-acetyl-L-glutamine + H2O -> L-glutamine + acetate; N-acetyl-L-leucine + H2O -> acetate + L-leucine; N-acetyl-L-valine + H2O -> L-valine + acetate; palmitoyl-L-aspartate + H2O -> palmitate + L-aspartate; palmitoyl-L-phenylalanine + H2O -> palmitate + L-phenylalanine
Metals and ions: Ca2+; Co2+ (enzyme strongly activated by Co2+ ions); Co2+ (inhibitory at concentration 1 mM); Mg2+; Mn2+ (inhibitory at concentration 1 mM)
Activators (+): dithioerythritol (with palmitoylaspartate as substrate); dithiothreitol (slight activation of short acyl aminoacylase at 0.2 mM); mercaptoethanol
Inhibitors (-): Co2+ (inhibitory at concentration 1 mM); Cu2+; Hg2+; iodoacetic acid; Mn2+ (inhibitory at concentration 1 mM); p-chloromercuribenzoate
KM: 0.15 mM for palmitoylaspartate; 2.5 mM for N-acetyl-L-valine
Molecular weight: 40000 Da (gel filtration, long acyl aminoacylase, hydrolysis of N-long chain fatty acyl amino acids); 88000 Da (gel filtration, short acyl aminoacylase)
pH optimum: 5.7 (with palmitoylaspartate as substrate)
Storage: -20°C, 0.2 mM DTT buffer, pH 6.8, retains its acivity for 6 months
Purification: both short acyl aminoacylase and long acyl aminoacylase

Koerdel, W.; Schneider, F. Chemical investigations on pig kidney aminoacylase (1976), Biochim. Biophys. Acta, 445, 446-457.
Organisms: Sus scrofa
Natural substrates and products: N-acetyl-L-methionine -> L-methionine + acetate
Substrates and products: N-acetyl-DL-methionine + H2O -> DL-methionine + acetate
Inhibitors (-): 1,3-dichloro-2-propanone; beta-mercaptoethanol (0.005 M); dithiothreitol (0.001 M); iodoacetic acid; vinylpyridine
Subunits: dimer (2 * 43000, SDS-PAGE)
Molecular weight: 43000 Da (2 * 43000, SDS-PAGE); 85500 Da (amino acid composition estimation); 86000 Da (gel filtration)

Gentzen, I.; Löffler, H.G.; Schneider, F. Aminoacylase from Aspergillus oryzae. Comparison with the pig kidney enzyme (1980), Z. Naturforsch. C, 35, 544-550.
Organisms: Aspergillus oryzae, Sus scrofa
Natural substrates and products: N-acetyl-L-methionine -> L-methionine + acetate [Sus scrofa, Aspergillus oryzae]
Substrates and products: N-acetyl-DL-methionine + H2O -> DL-methionine + acetate [Sus scrofa, Aspergillus oryzae]; N-chloroacetylglutamine-p-aminobenzoate + H2O -> ? [Aspergillus oryzae]
Metals and ions: Co2+ (enzyme strongly activated by Co2+ ions) [Sus scrofa, Aspergillus oryzae]; Zn2+ (enzyme contains Zn as prosthetic metal) [Sus scrofa, Aspergillus oryzae]
Inhibitors (-): 1,10-phenanthroline [Sus scrofa]; Cd2+ [Aspergillus oryzae]; Cu2+ [Aspergillus oryzae]; diethyldicarbonate [Aspergillus oryzae, Sus scrofa]; Mn2+ [Aspergillus oryzae]; N-alpha-p-Tosyl-L-lysine [Sus scrofa]; Ni2+ [Aspergillus oryzae]
Subunits: dimer (2 * 36600, SDS-PAGE) [Aspergillus oryzae]
Molecular weight: 36600 Da (2 * 36600, SDS-PAGE) [Aspergillus oryzae]; 73200 Da [Aspergillus oryzae]; 85500 Da [Sus scrofa]; 135000 Da (gel filtration) [Aspergillus oryzae]
pH optimum: 8 [Sus scrofa]; 8.5 [Sus scrofa]; 8.5 (N-chloroacetyl-alanine as substrate, Zn2+ enzyme) [Aspergillus oryzae]
Thermal stability: 60 °C (denaturation at 60°C) [Sus scrofa, Aspergillus oryzae]
Storage: 4°C, 0.03 M phosphate buffer, 0.4 M NaCl, pH 7.3 may be stored for several months with negligible loss of activity [Aspergillus oryzae]

Sugie, M.; Suzuki, H. Optical resolution of DL-amino acids with D-Aminoacylase of Streptomyces (1980), Agric. Biol. Chem., 44, 1089-1095.
Organisms: no activity in Streptomyces olivaceus, no activity in Streptomyces olivaceus IFO 12805, Streptomyces sp.
Substrates and products: N-acetyl-DL-aspartate + H2O -> acetate + DL-aspartate [Streptomyces sp.]; N-acetyl-DL-methionine + H2O -> DL-methionine + acetate [Streptomyces sp.]; N-acetyl-DL-phenylglycine + H2O -> DL-phenylglycine + acetate (only D-isomer hydrolyzed) [Streptomyces sp.]; N-acetyl-DL-tyrosine + H2O -> acetate + DL-tyrosine (prefers D-isomer) [Streptomyces sp.]; N-acetyl-L-alanine + H2O -> L-alanine + acetate [Streptomyces sp.]; N-acetyl-L-arginine + H2O -> acetate + L-arginine [Streptomyces sp.]; N-acetyl-L-phenylalanine + H2O -> L-phenylalanine + acetate (prefers D-isomer) [Streptomyces sp.]; N-acetyl-L-valine + H2O -> L-valine + acetate [Streptomyces sp.]; N-chloroacetyl-L-leucine + H2O -> chloroacetate + L-leucine [Streptomyces sp.]; N-chloroacetylglutamine-p-aminobenzoate + H2O -> ? [Streptomyces sp.]; N-chloroacetyltryptophan + H2O -> chloroacetate + tryptophan [Streptomyces sp.]
Inhibitors (-): AgNO3 [Streptomyces sp.]; HgCl2 [Streptomyces sp.]; iodoacetic acid (higher inhibitory effect on L-aminoacylase) [Streptomyces sp.]; sodium arsenite (higher inhibitory effect on L-aminacylase) [Streptomyces sp.]
Purification: partially [Streptomyces sp.]
Application: medicine (preparation of commercially important amino acids as components for semisynthetic penicillins and cephalosporins) [Streptomyces sp.]; synthesis (thermostable enzyme useful for industrial production, optical resolution of DL-amino acids on an industrial scale, utilization in industrial production of stereoisomers from racemates) [Streptomyces sp.]

Szajani, B.; Ivony, K.; Boross, L. Comparative studies on soluble and immobilized pig kidney aminoacylase (1980), J. Appl. Biochem., 2, 72-80.
Organisms: Aspergillus oryzae, Sus scrofa
Natural substrates and products: N-acetyl-L-methionine -> L-methionine + acetate [Sus scrofa, Aspergillus oryzae]
Substrates and products: N-acetyl-DL-methionine + H2O -> DL-methionine + acetate [Sus scrofa, Aspergillus oryzae]; N-acetyl-L-alanine + H2O -> L-alanine + acetate [Sus scrofa, Aspergillus oryzae]; N-acetyl-L-valine + H2O -> L-valine + acetate [Sus scrofa]; N-acetyl-O-benzyl-DL-serine + H2O -> acetate + O-benzyl-DL-serine (no hydrolysis with immobilized enzyme) [Sus scrofa]
KM: 1.4 mM for N-acetyl-L-methionine (immobilized enzyme) [Sus scrofa]; 6 mM for N-acetyl-L-methionine (soluble enzyme) [Sus scrofa]
Source tissue: kidney [Sus scrofa]
Subunits: dimer (dissociable enzyme, monomer and dimer forms) [Sus scrofa]
pH optimum: 7 [Aspergillus oryzae]; 7 (soluble enzyme) [Sus scrofa]; 7.3-7.6 (immobilized enzyme) [Sus scrofa]; 7.5 (immobilized enzyme) [Sus scrofa]
Temperature optimum: 60 °C (soluble enzyme) [Sus scrofa]; 65 °C (immobilized enzyme) [Sus scrofa]
Temperature range: 20-80 °C [Sus scrofa]
pH stability: 5.5-8.5 (stable in 0.1 M potassium phosphate buffer at 55, 60 and 70°C, maximum stability from pH 6.5-6.6, immobilized enzyme at pH 7.2) [Sus scrofa]
Thermal stability: 70 °C (immobilized enzyme more thermally stable, preserved during prolonged incubation at 70°C, soluble enzyme completely inactivated in 10 min under same conditions) [Sus scrofa]
Application: synthesis (industrial applications) [Sus scrofa]

Gade, W.; Brown, J.L. Purification, characterization and possible function of alpha-N-acylamino acid hydrolase from bovine liver (1981), Biochim. Biophys. Acta, 662, 86-93.
Organisms: Bos taurus, Sus scrofa
Natural substrates and products: N-acetyl-L-methionine -> L-methionine + acetate [Sus scrofa, Bos taurus]
Substrates and products: N-acetyl-DL-aspartate + H2O -> acetate + DL-aspartate [Bos taurus]; N-acetyl-DL-methionine + H2O -> DL-methionine + acetate [Sus scrofa, Bos taurus]; N-acetyl-DL-tyrosine + H2O -> acetate + DL-tyrosine [Bos taurus]; N-acetyl-glycine + H2O -> acetate + glycine [Bos taurus]; N-acetyl-L-alanine + H2O -> L-alanine + acetate [Sus scrofa, Bos taurus]; N-acetyl-L-glutamine + H2O -> L-glutamine + acetate [Sus scrofa, Bos taurus]; N-acetyl-L-histidine + H2O -> acetate + L-histidine [Sus scrofa, Bos taurus]; N-acetyl-L-leucine + H2O -> acetate + L-leucine [Sus scrofa, Bos taurus]; N-acetyl-L-phenylalanine + H2O -> L-phenylalanine + acetate [Sus scrofa, Bos taurus]; N-acetyl-L-valine + H2O -> L-valine + acetate [Sus scrofa, Bos taurus]; N-chloroacetyl-DL-valine + H2O -> chloroacetate + DL-valine [Sus scrofa, Bos taurus]; N-chloroacetyl-L-leucine + H2O -> chloroacetate + L-leucine [Sus scrofa, Bos taurus]; N-formyl-L-methionine + H2O -> formate + L-methionine (hydrolyzed at 60% rate of N-acetylmethionine) [Bos taurus]
Metals and ions: Zn2+ (enzyme contains Zn as prosthetic metal) [Sus scrofa, Bos taurus]
Inhibitors (-): beta-mercaptoethanol [Bos taurus, Sus scrofa]; dithiothreitol [Bos taurus, Sus scrofa]
KM: 1 mM for N-acetyl-L-methionine [Bos taurus]
Source tissue: liver [Bos taurus]
Subunits: dimer [Sus scrofa]; dimer (2 * 40000, SDS-PAGE) [Bos taurus]
Molecular weight: 40000 Da (2 * 40000, SDS-PAGE) [Bos taurus]; 80000 Da (gel filtration) [Bos taurus]
pH optimum: 7 [Sus scrofa]; 8.5 [Sus scrofa, Bos taurus]
pH range: 6-10.3 (90% activity) [Bos taurus]
Storage: 4°C, relatively stable when stored in presence of Zn2+, loses less than 20% activity per month [Bos taurus]

Gilles, I.; Loeffler, H.G.; Schneider, F. Co2+-substituted acylamino acid amido hydrolase from Aspergillus oryzae (1981), Z. Naturforsch. C, 36, 751-754.
Organisms: Aspergillus oryzae
Natural substrates and products: N-acetyl-L-methionine -> L-methionine + acetate
Substrates and products: N-acetyl-DL-methionine + H2O -> DL-methionine + acetate; N-acetyl-glycine + H2O -> acetate + glycine; N-acetyl-L-alanine + H2O -> L-alanine + acetate; N-acetyl-L-glutamine + H2O -> L-glutamine + acetate; N-acetyllysine + H2O -> lysine + acetate; N-chloroacetyl-DL-alanine + H2O -> chloroacetate + alanine; N-chloroacetyl-DL-phenylalanine + H2O -> chloroacetate + phenylalanine; N-chloroacetyl-L-leucine + H2O -> chloroacetate + L-leucine; N-chloroacetyl-L-methionine + H2O -> chloroacetate + L-methionine; N-chloroacetyltryptophan + H2O -> chloroacetate + tryptophan; N-dichloroacetylnorleucine + H2O -> dichloroacetate + norleucine
Metals and ions: Co2+; Zn2+ (enzyme contains Zn as prosthetic metal)
Inhibitors (-): EDTA (irreversible inactivation); nitrilotriacetate
pH optimum: 7 (N-chloroacetyl-alanine as substrate, Co2+ enzyme); 8.5 (N-chloroacetyl-alanine as substrate, Zn2+ enzyme)

Kumpe, E.; Löffler, H.G.; Schneider, F. Studies on the Zn2+/Co2+ exchange with acylamino acid amidohydrolase from pig kidney (1981), Z. Naturforsch. C, 36, 951-955.
Organisms: Sus scrofa
Natural substrates and products: N-acetyl-L-methionine -> L-methionine + acetate
Substrates and products: N-acetyl-DL-methionine + H2O -> DL-methionine + acetate
Metals and ions: Co2+; Zn2+ (enzyme contains Zn as prosthetic metal)
Inhibitors (-): 1,10-phenanthroline; diethyldithiocarbamate; Tris-(2-amino-ethyl)-amine
Source tissue: kidney
Thermal stability: 45 °C (up to apoenzyme is less heat sensitive than the active holoenzyme)

Cho, H.Y.; Tanizawa, K.; Tanaka, H.; Soda, K. Thermostable aminoacylase from Bacillus thermoglucosidius: Purification and characterization (1987), Agric. Biol. Chem., 51, 2793-2800.
Organisms: Aspergillus oryzae, Bacillus sp. (in: Bacteria), Sus scrofa
Natural substrates and products: N-acetyl-L-methionine -> L-methionine + acetate [Sus scrofa, Bacillus sp. (in: Bacteria), Aspergillus oryzae]
Substrates and products: N-acetyl-DL-methionine + H2O -> DL-methionine + acetate [Sus scrofa, Bacillus sp. (in: Bacteria), Aspergillus oryzae]; N-acetyl-DL-norleucine + H2O -> DL-norleucine + acetate [Sus scrofa, Bacillus sp. (in: Bacteria)]; N-acetyl-L-alanine + H2O -> L-alanine + acetate [Sus scrofa, Bacillus sp. (in: Bacteria), Aspergillus oryzae]; N-acetyl-L-glutamine + H2O -> L-glutamine + acetate [Sus scrofa, Bacillus sp. (in: Bacteria), Aspergillus oryzae]; N-acetyl-L-phenylalanine + H2O -> L-phenylalanine + acetate [Sus scrofa, Bacillus sp. (in: Bacteria)]; N-acetyl-L-valine + H2O -> L-valine + acetate [Sus scrofa, Bacillus sp. (in: Bacteria)]; N-chloroacetyl-DL-valine + H2O -> chloroacetate + DL-valine [Sus scrofa, Bacillus sp. (in: Bacteria)]; N-chloroacetyl-L-leucine + H2O -> chloroacetate + L-leucine [Sus scrofa, Bacillus sp. (in: Bacteria), Aspergillus oryzae]; N-chloroacetylglycine + H2O -> chloroacetate + glycine (N-chloroacetylamino acids are better substrates than N-acetylamino acids) [Bacillus sp. (in: Bacteria)]
Metals and ions: Co2+ (enzyme strongly activated by Co2+ ions) [Sus scrofa, Bacillus sp. (in: Bacteria), Aspergillus oryzae]; Mn2+ [Bacillus sp. (in: Bacteria)]; Zn2+ (enzyme contains Zn as prosthetic metal) [Sus scrofa, Bacillus sp. (in: Bacteria), Aspergillus oryzae]
Inhibitors (-): Cd2+ [Aspergillus oryzae, Bacillus sp. (in: Bacteria)]; Cu2+ [Aspergillus oryzae, Bacillus sp. (in: Bacteria)]; Fe2+ [Bacillus sp. (in: Bacteria)]; Hg2+ [Bacillus sp. (in: Bacteria)]; Ni2+ [Aspergillus oryzae, Bacillus sp. (in: Bacteria)]
KM: 0.013 mM for N-acetyl-L-methionine (addition of 0.2 mM Co2+) [Bacillus sp. (in: Bacteria)]; 0.056 mM for N-acetyl-L-methionine (addition of 0.2 mM Mn2+) [Bacillus sp. (in: Bacteria)]
Subunits: dimer (2 * 43000, SDS-PAGE) [Sus scrofa, Aspergillus oryzae]; tetramer (4 * 43000, 4gatom Zn per mol enzyme, SDS-PAGE) [Bacillus sp. (in: Bacteria)]
Molecular weight: 37000 Da [Aspergillus oryzae]; 37000 Da (subunit, SDS-PAGE) [Bacillus sp. (in: Bacteria)]; 42500 Da (calculated from amino acid composition) [Bacillus sp. (in: Bacteria)]; 43000 Da (2 * 43000, SDS-PAGE) [Sus scrofa, Aspergillus oryzae]; 43000 Da (4 * 43000, 4gatom Zn per mol enzyme, SDS-PAGE) [Bacillus sp. (in: Bacteria)]; 175000 Da (gel permeation) [Bacillus sp. (in: Bacteria)]
pH optimum: 8-8.5 [Sus scrofa, Aspergillus oryzae]; 8.3 [Bacillus sp. (in: Bacteria)]
Temperature optimum: 70 °C [Bacillus sp. (in: Bacteria)]
pH stability: 6-11.5 (no activity lost at 37°C for 1h) [Bacillus sp. (in: Bacteria)]
Thermal stability: 70-80 °C (retains full activity on heating at 70°C for 10 min, 90% of the original activity after heating at 80%, much activity lost on 30 min at 80°C) [Bacillus sp. (in: Bacteria)]
Stability: very active and physically stable, resistant to urea, 85% activity retained with 8 M urea at 37°C for 30 min [Bacillus sp. (in: Bacteria)]
Application: synthesis [Sus scrofa]; synthesis (enzyme used for production of L-amino acids) [Aspergillus oryzae]; synthesis (thermostable enzyme useful for industrial production, optical resolution of DL-amino acids on an industrial scale, utilization in industrial production of stereoisomers from racemates) [Bacillus sp. (in: Bacteria)]

Henseling, J.; Roehm, K.H. Unusual solvent isotope effects on the aminoacylase-catalyzed hydrolysis of acetylamino acids (1987), FEBS Lett., 219, 27-30.
Organisms: Sus scrofa
Natural substrates and products: N-acetyl-L-methionine -> L-methionine + acetate
Substrates and products: N-acetyl-DL-methionine + H2O -> DL-methionine + acetate; N-acetyl-L-glutamine + H2O -> L-glutamine + acetate; N-acetyl-L-phenylalanine + H2O -> L-phenylalanine + acetate
KM: 0.99 mM for N-acetyl-L-methionine; 1.62 mM for N-acetyl-L-methionine (ordinary water, 50 mM MOPS 50 mM bicine buffer); 1.87 mM for N-acetyl-L-methionine (hydrolysis in D2O, 50 mM MOPS 50 mM bicine buffer); 5.5 mM for N-acetyl-L-phenylalanine (ordinary water, MOPS/NaOH buffer); 5.6 mM for N-acetyl-L-phenylalanine (hydrolysis in D2O, MOPS/NaOH buffer, distinctly inverse deuterium isotope effect); 7 mM for N-acetyl-L-glutamine (hydrolysis in D2O, MOPS/NaOH buffer); 10.2 mM for N-acetyl-L-glutamine (MOPS/NaOH buffer)
Source tissue: kidney
Application: analysis (enzyme widely used as reagent to resolve amino acid racemates)

Sakanyan, V.; Desmarez, L.; Legrain, C.; Charlier, D.; Mett, I.; Kochikyan, A.; Savchenko, A.; Boyen, A.; Falmagne, P.; Pierard, A.; Glansdorff, N. Gene cloning, sequence analysis, purification, and characterization of an thermostable aminoacylase from Bacillus stearothermophilus (1993), Appl. Environ. Microbiol., 59, 3878-3888.
Organisms: Aspergillus oryzae, Bacillus sp. (in: Bacteria), Homo sapiens, Sus scrofa
Natural substrates and products: N-acetyl-L-methionine -> L-methionine + acetate [Homo sapiens, Sus scrofa, Bacillus sp. (in: Bacteria), Aspergillus oryzae]
Substrates and products: benzoyl-DL-phenylalanine + H2O -> benzoate + DL-phenylalanine [Bacillus sp. (in: Bacteria)]; glycyl-L-methionine + H2O -> glycine + L-methionine [Bacillus sp. (in: Bacteria)]; glycyl-L-tyrosine + H2O -> glycine + L-tyrosine [Bacillus sp. (in: Bacteria)]; L-methionylglycine + H2O -> glycine + L-methionine [Bacillus sp. (in: Bacteria)]; N-acetyl-DL-aspartate + H2O -> acetate + DL-aspartate [Bacillus sp. (in: Bacteria)]; N-acetyl-DL-methionine + H2O -> DL-methionine + acetate [Homo sapiens, Sus scrofa, Bacillus sp. (in: Bacteria), Aspergillus oryzae]; N-acetyl-glycine + H2O -> acetate + glycine [Bacillus sp. (in: Bacteria), Aspergillus oryzae]; N-acetyl-L-alanine + H2O -> L-alanine + acetate [Sus scrofa, Bacillus sp. (in: Bacteria), Aspergillus oryzae]; N-acetyl-L-arginine + H2O -> acetate + L-arginine [Sus scrofa]; N-acetyl-L-glutamine + H2O -> L-glutamine + acetate [Sus scrofa, Bacillus sp. (in: Bacteria), Aspergillus oryzae]; N-acetyl-L-histidine + H2O -> acetate + L-histidine [Sus scrofa]; N-acetyl-L-leucine + H2O -> acetate + L-leucine [Sus scrofa, Bacillus sp. (in: Bacteria)]; N-acetyl-L-ornithine + H2O -> acetate + L-ornithine [Bacillus sp. (in: Bacteria)]; N-acetyl-L-phenylalanine + H2O -> L-phenylalanine + acetate [Sus scrofa, Bacillus sp. (in: Bacteria)]; N-acetyl-L-tryptophan + H2O -> acetate + L-tryptophan [Sus scrofa]; N-acetyl-L-tyrosine + H2O -> tyrosine + acetate [Bacillus sp. (in: Bacteria)]; N-acetyl-L-valine + H2O -> L-valine + acetate [Sus scrofa, Bacillus sp. (in: Bacteria)]; N-chloroacetyl-DL-phenylalanine + H2O -> chloroacetate + phenylalanine [Sus scrofa, Bacillus sp. (in: Bacteria), Aspergillus oryzae]
Metals and ions: Co2+ (enzyme strongly activated by Co2+ ions) [Sus scrofa, Bacillus sp. (in: Bacteria), Aspergillus oryzae]; Mn2+ [Bacillus sp. (in: Bacteria)]
Subunits: tetramer (4 * 42000, SDS-PAGE) [Bacillus sp. (in: Bacteria)]
Molecular weight: 42000 Da (4 * 42000, SDS-PAGE) [Bacillus sp. (in: Bacteria)]; 168000 Da (gel filtration, low glutaraldehyde concentration, native tetrameric form) [Bacillus sp. (in: Bacteria)]; 180000 Da (gel filtration) [Bacillus sp. (in: Bacteria)]
Temperature optimum: 70 °C [Bacillus sp. (in: Bacteria)]
Cloning: genomic DNA fragment encoding aminoacylase cloned, sequenced and expressed in Escherichia coli [Bacillus sp. (in: Bacteria)]
Purification: recombinant protein, expressed in Escherichia coli [Bacillus sp. (in: Bacteria)]
Application: synthesis [Sus scrofa, Aspergillus oryzae]; synthesis (thermostable enzyme useful for industrial production, optical resolution of DL-amino acids on an industrial scale, utilization in industrial production of stereoisomers from racemates) [Bacillus sp. (in: Bacteria)]

Yang, Y.B.; Hu, H.L.; Chang, M.C.; Li, H.; Tsai, Y.C. Purification and characterization of L-aminoacylase from Alcaligenes denitrificans DA181 (1994), Biosci. Biotechnol. Biochem., 58, 204-205.
Organisms: Alcaligenes sp., Aspergillus oryzae, Aspergillus oryzae No.9, Bacillus sp. (in: Bacteria), Cercidium texanum, Sus scrofa
Natural substrates and products: N-acetyl-L-methionine -> L-methionine + acetate [Sus scrofa, Bacillus sp. (in: Bacteria), Alcaligenes sp., Aspergillus oryzae, Aspergillus oryzae No.9]
Substrates and products: N-acetyl-DL-methionine + H2O -> DL-methionine + acetate [Sus scrofa, Bacillus sp. (in: Bacteria), Alcaligenes sp., Aspergillus oryzae, Aspergillus oryzae No.9]; N-acetyl-L-alanine + H2O -> L-alanine + acetate [Sus scrofa, Bacillus sp. (in: Bacteria), Alcaligenes sp., Aspergillus oryzae, Aspergillus oryzae No.9]; N-acetyl-L-valine + H2O -> L-valine + acetate [Sus scrofa, Bacillus sp. (in: Bacteria)]; N-acetyl-L-valine + H2O -> L-valine + acetate (favorite substrate) [Alcaligenes sp.]
Metals and ions: Co2+ (enzyme strongly activated by Co2+ ions) [Sus scrofa, Bacillus sp. (in: Bacteria), Alcaligenes sp., Aspergillus oryzae]; Zn2+ (enzyme contains Zn as prosthetic metal) [Sus scrofa, Bacillus sp. (in: Bacteria), Alcaligenes sp., Aspergillus oryzae]
Inhibitors (-): Cd2+ [Alcaligenes sp., Aspergillus oryzae, Bacillus sp. (in: Bacteria)]; Cu2+ [Alcaligenes sp., Aspergillus oryzae, Bacillus sp. (in: Bacteria)]; EDTA [Alcaligenes sp., Aspergillus oryzae]; Pb2+ [Alcaligenes sp.]; Zn2+ [Alcaligenes sp.]
Localisation: intracellular [Alcaligenes sp.]
Source tissue: seed [Cercidium texanum]
Subunits: dimer [Sus scrofa, Aspergillus oryzae]; dimer (2 * 40000, SDS-PAGE) [Alcaligenes sp.]; tetramer [Bacillus sp. (in: Bacteria)]
Molecular weight: 40000 Da (2 * 40000, SDS-PAGE) [Alcaligenes sp.]; 74000 Da [Aspergillus oryzae]; 80000 Da (gel filtration) [Alcaligenes sp.]; 175000 Da [Bacillus sp. (in: Bacteria)]
pH optimum: 8 [Sus scrofa, Alcaligenes sp.]
pH range: 4-6.5 [Alcaligenes sp.]
Temperature optimum: 65 °C [Sus scrofa, Alcaligenes sp.]
pH stability: 5-9 [Alcaligenes sp.]
Thermal stability: 60 °C [Sus scrofa, Aspergillus oryzae]; 60 °C (retains 80% activity after 1 h at 60°C) [Alcaligenes sp.]
Application: synthesis [Sus scrofa, Bacillus sp. (in: Bacteria), Aspergillus oryzae]

Enzyme: EC 3.5.1.14: N-acyl-aliphatic-L-amino acid amidohydrolase.
Class: Hydrolases > Acting on carbon-nitrogen bonds, other than peptide bonds > In linear amides
Synonyms: AA1, AA3, AAIII, ACY 1a, ACY 1b, ACY-1A, Acy1, acylase, acylase 1, acylase B, acylase I, alpha-N-acylaminoacid hydrolase, amido acid deacylase, aminoacylase, aminoacylase 1, aminoacylase 1a, aminoacylase 3, aminoacylase I, aminoacylase-1, aminoacylase-1A, aminoacylase-1B, benzamidase, D-AAse, D-Aminoacylase, dehydropeptidase II, DR_ACY, fMDF, fungus aminoacylase-1, hAcy1, hippurase, hippuricase, histozyme, hog intestinal acylase I, hog kidney aminoacylase I, intestine acylase I, L-amido-acid acylase, L-aminoacylase, LAA, lepidopteran aminoacylase 1, long acyl amidoacylase, M20, More, N-Acyl-D-aspartate amidohydrolase, N-acyl-L-amino acid amidohydrolase, N-acyl-L-amino acid hydrolase, N-acyl-L-amino-acid amidohydrolase, N-acyl-L-aminoacylase 1, N-acylase IA, N-formylmethionine deformylase, Nalpha-acyl-L-amino acid amidohydrolase, pAcy1, PhoACY, pig kidney aminoacylase, porcine kidney aminoacylase, short acyl amidoacylase, sphingosine kinase 1-interacting protein
BRENDA pathways: arginine metabolism
KEGG pathways: Alanine, aspartate and glutamate metabolism; Biosynthesis of secondary metabolites; Cysteine and methionine metabolism; Glyoxylate and dicarboxylate metabolism
MetaCyc pathways: L-ornithine biosynthesis I; S-(2-succinyl)-L-cysteine degradation
Moriguchi 1993, Protein: xylosoxydans subsp. xylosoxydans A-6
Moriguchi 1993, Names used: D-AAse; N-Acyl-D-aspartate amidohydrolase
Birnbaum 1952, Protein: pig
Fones 1953, Protein: pig
Park 1960, Protein: ATCC 8014 [Lactiplantibacillus plantarum]; pig [Sus scrofa]
Park 1960, Names used: acylase B [Lactiplantibacillus plantarum]
Matsumoto 1972, Protein: avium, smegmatis, phlei
Koerdel 1976, Protein: pig
Gentzen 1980, Protein: pig [Sus scrofa]
Sugie 1980, Protein: olivaeus 62 , tuirus [Streptomyces sp.]
Sugie 1980, Names used: D-Aminoacylase [Streptomyces sp.]
Szajani 1980, Protein: pig [Sus scrofa]
Gade 1981, Protein: cow [Bos taurus]; pig [Sus scrofa]
Kumpe 1981, Protein: pig
Cho 1987, Protein: thermoglucosidicus, strain DSM 2542 [Bacillus sp. (in: Bacteria)]; pig [Sus scrofa]
Henseling 1987, Protein: pig
Henseling 1987, Names used: hog kidney aminoacylase I
Sakanyan 1993, Protein: stearothermophilus [Bacillus sp. (in: Bacteria)]; human [Homo sapiens]; pig [Sus scrofa]
Yang 1994, Protein: denitrificans DA181, M14; xylosoxydans subsp. xylosoxydans A-6 [Alcaligenes sp.]; No.9 [Aspergillus oryzae, Aspergillus oryzae No.9]; thermoglucosidicus, strain DSM 2542 [Bacillus sp. (in: Bacteria)]; paloverde tree [Cercidium texanum]; pig [Sus scrofa]